MNXR159928: Very long O-antigen consisting of 100 repeat units group O:3 10 to lipopolysaccharide ligase

Reaction: Extracellular lipopolysaccharide group O:3 10 with a very long O antigen polysaccharide + undecaprenyl diphosphate = Periplasmic O antigen group O:3 10 polysaccharide with a very long chain length (100 repeat units) + Core oligosaccharide lipid A
Not balanced or not checked.

The same reaction in each source database:
- BiGG OA3_10LVL (Very long O-antigen consisting of 100 repeat units group O:3 10 to lipopolysaccharide ligase): H+ + Undecaprenyl diphosphate + Extracellular lipopolysaccharide group O:3 10 with a very long O antigen polysaccharide = Core oligosaccharide lipid A + Periplasmic O antigen group O:3 10 polysaccharide with a very long chain length (100 repeat units)
